EC 1.18.1.7: ferredoxin-NAD(P)+ reductase (naphthalene dioxygenase ferredoxin-specific) (BRENDA)
Reaction: 2 reduced [2Fe-2S] ferredoxin + NAD(P)+ + H+ = 2 oxidized [2Fe-2S] ferredoxin + NAD(P)H
Class: Oxidoreductases > Acting on iron-sulfur proteins as donors > With NAD+ or NADP+ as acceptor
Synonyms: ferredoxin reductase, NADH-ferredoxin(NAP) reductase, NADH-ferredoxinNAP reductase, NagAa

Protein in Pseudomonas putida: ndoR (Q52126) [Haigler 1990a, Haigler 1990b]; studied in [Peng 2014]
Natural substrates and products in Pseudomonas putida: reduced [2Fe-2S] ferredoxin + NADP+ + H+ -> oxidized [2Fe-2S] ferredoxin + NADPH [Peng 2014]
Substrates and products in Pseudomonas putida: 2 ferricyanide + NADH -> 2 ferrocyanide + NAD+ + H+ (best substrate) [Haigler 1990a]; 2 ferricytochrome c + NADH -> 2 ferrocytochrome c + NAD+ + H+ [Haigler 1990a]; NADH + H+ + oxidized 2,6-dichlorophenolindophenol -> NAD+ + reduced 2,6-dichlorophenolindophenol [Haigler 1990a]; oxidized cytochrome c + NADPH -> reduced cytochrome c + NADP+ + H+ (NADPH is also effective as an electron donor but yields only 39% of the activity obtained with NADH in the cytochrome c reductase assay) [Haigler 1990a]; oxidized Nitro Blue tetrazolium + NADH -> reduced Nitro Blue tetrazolium + NAD+ + H+ [Haigler 1990a]; 2 ferricytochrome c + NADH -> 2 ferrocytochrome c + NAD+ + H+ (the enzyme has about 2fold higher activity with NADH compared to NADPH) [Haigler 1990b]; oxidized cytochrome c + NADPH -> reduced cytochrome c + NADP+ + H+ [Haigler 1990b]
Cofactors in Pseudomonas putida: FAD (the enzyme binds 1 mol of FAD per mol of enzyme protein) [Haigler 1990a]; NADH [Haigler 1990a]; FAD (preferred flavin cofactor) [Haigler 1990b]; NADH (NADH is preferred over NADPH) [Haigler 1990b]; NADPH [Haigler 1990b]; FAD [Peng 2014]; NADP+ [Peng 2014]; [2Fe-2S]-center [Peng 2014]
Metals and ions in Pseudomonas putida: Iron (the purified protein contains 1.8 g atoms of iron) [Haigler 1990a]; Iron (the protein contains 2 g atoms each of iron) [Haigler 1990b]
Inhibitors (-) in Pseudomonas putida: iodoacetate (50% inhibition at 10 mM) [Haigler 1990a]; N-ethylmaleimide (67% inhibition at 10 mM) [Haigler 1990a]; o-phenanthroline (63% inhibition at 10 mM) [Haigler 1990a]; p-chloromercuribenzoate (94% inhibition at 0.0005 mM) [Haigler 1990a]; Sodium azide (46% inhibition at 40 mM) [Haigler 1990a]
IC50 in Pseudomonas putida: 10 mM for iodoacetate (pH and temperature not specified in the publication) [Haigler 1990a]
Specific activity in Pseudomonas putida: 397 µmol/min/mg (purified enzyme, pH and temperature not specified in the publication) [Haigler 1990a]; 1.52 µmol/min/mg (purified enzyme, in the absence of FAD and with NADPH as cosubstrate, pH and temperature not specified in the publication) [Haigler 1990b]; 13.2 µmol/min/mg (purified enzyme, in the absence of FAD and with NADH as cosubstrate, pH and temperature not specified in the publication) [Haigler 1990b]; 36.7 µmol/min/mg (purified enzyme, in the presence of FAD and NADPH, pH and temperature not specified in the publication) [Haigler 1990b]; 71 µmol/min/mg (purified enzyme, in the presence of FAD and NADH, pH and temperature not specified in the publication) [Haigler 1990b]
Function in Pseudomonas putida: physiological function (Arabidopsis plants overexpressing the heterozygous naphthalene dioxygenase system exhibit enhanced tolerance toward 2-4 rings polycyclic aromatic hydrocarbons) [Peng 2014]
Subunits in Pseudomonas putida: monomer (1 * 36000, SDS-PAGE) [Haigler 1990a]; monomer (1 * 37104, calculated from amino acid sequence) [Haigler 1990a]; x * 13600, SDS-PAGE [Haigler 1990b]; x * 36000, SDS-PAGE [Peng 2014]
Molecular weight in Pseudomonas putida: 36000 Da (1 * 36000, SDS-PAGE) [Haigler 1990a]; 37000 Da (gel filtration) [Haigler 1990a]; 37104 Da (1 * 37104, calculated from amino acid sequence) [Haigler 1990a]; 13600 Da (x * 13600, SDS-PAGE) [Haigler 1990b]
pI in Pseudomonas putida: 6.3 (calculated from amino acid sequence) [Haigler 1990a]
Thermal stability in Pseudomonas putida: 20 °C (the purified enzyme is unstable at room temperature. It loses 50% of its cytochrome c reductase activity within the first 8 h. At 0 to 5°C, the purified enzyme retains 70% of its cytochrome c reductase activity after 5 days) [Haigler 1990a]
Storage in Pseudomonas putida: -20°C, purified enzyme, 1 month, minimal loss of activity [Haigler 1990a]
Cloning in Pseudomonas putida: expressed in Arabidopsis thaliana and Escherichia coli [Peng 2014]
Purification in Pseudomonas putida: Sepharose CL-6B column chromatography and DEAE-cellulose column chromatography [Haigler 1990a]; Blue Sepharose column chromatography, DEAE-cellulose column chromatography, and Sephadex G-75 gel filtration [Haigler 1990b]
Names used in Pseudomonas putida: NADH-ferredoxinNAP reductase [Haigler 1990a, Haigler 1990b]; NahAa (gene name, flavoprotein reductase of the electron-transport chain of the naphthalene dioxygenase system of Pseudomonas putida) [Peng 2014]

Protein in Ralstonia sp.: nagAa (O52378) [Zhou 2002]
Natural substrates and products in Ralstonia sp.: reduced [2Fe-2S] ferredoxin + NAD+ + H+ -> oxidized [2Fe-2S] ferredoxin + NADH [Zhou 2002]; reduced [2Fe-2S] ferredoxin + NADP+ + H+ -> oxidized [2Fe-2S] ferredoxin + NADPH [Zhou 2002]
Cofactors in Ralstonia sp.: NAD+ [Zhou 2002]; NADP+ [Zhou 2002]
Function in Ralstonia sp.: metabolism (ferredoxin reductase NagAa is required for salicylate transformation) [Zhou 2002]
Cloning in Ralstonia sp.: expressed in Escherichia coli B L21(DE3)/pLysS cells [Zhou 2002]
Names used in Ralstonia sp.: ferredoxin reductase [Zhou 2002]; NagAa [Zhou 2002]

Protein in Pseudomonas putida NCIB 9816: ndoR (Q52126) [Haigler 1990a, Haigler 1990b]
Substrates and products in Pseudomonas putida NCIB 9816: 2 ferricyanide + NADH -> 2 ferrocyanide + NAD+ + H+ (best substrate) [Haigler 1990a]; 2 ferricytochrome c + NADH -> 2 ferrocytochrome c + NAD+ + H+ [Haigler 1990a]; NADH + H+ + oxidized 2,6-dichlorophenolindophenol -> NAD+ + reduced 2,6-dichlorophenolindophenol [Haigler 1990a]; oxidized cytochrome c + NADPH -> reduced cytochrome c + NADP+ + H+ (NADPH is also effective as an electron donor but yields only 39% of the activity obtained with NADH in the cytochrome c reductase assay) [Haigler 1990a]; oxidized Nitro Blue tetrazolium + NADH -> reduced Nitro Blue tetrazolium + NAD+ + H+ [Haigler 1990a]; 2 ferricytochrome c + NADH -> 2 ferrocytochrome c + NAD+ + H+ (the enzyme has about 2fold higher activity with NADH compared to NADPH) [Haigler 1990b]; oxidized cytochrome c + NADPH -> reduced cytochrome c + NADP+ + H+ [Haigler 1990b]

Protein in Ralstonia sp. U2: nagAa (O52378) [Zhou 2002]
Natural substrates and products in Ralstonia sp. U2: reduced [2Fe-2S] ferredoxin + NAD+ + H+ -> oxidized [2Fe-2S] ferredoxin + NADH [Zhou 2002]; reduced [2Fe-2S] ferredoxin + NADP+ + H+ -> oxidized [2Fe-2S] ferredoxin + NADPH [Zhou 2002]

Protein in Pseudomonas putida G7: studied in [Peng 2014]
Natural substrates and products in Pseudomonas putida G7: reduced [2Fe-2S] ferredoxin + NADP+ + H+ -> oxidized [2Fe-2S] ferredoxin + NADPH [Peng 2014]

References:
[Haigler 1990a] Haigler, B.E.; Gibson, D.T. Purification and properties of NADH-ferredoxinNAP reductase, a component of naphthalene dioxygenase from Pseudomonas sp. strain NCIB 9816 (1990), J. Bacteriol., 172, 457-464.
[Haigler 1990b] Haigler, B.; Gibson, D. Purification and properties of ferredoxinNAP, a component of naphthalene dioxygenase from Pseudomonas sp. strain NCIB 9816 (1990), J. Bacteriol., 172, 465-468.
[Zhou 2002] Zhou, N.Y.; Al-Dulayymi, J.; Baird, M.S.; Williams, P.A. Salicylate 5-hydroxylase from Ralstonia sp. strain U2: a monooxygenase with close relationships to and shared electron transport proteins with naphthalene dioxygenase (2002), J. Bacteriol., 184, 1547-1555.
[Peng 2014] Peng, R.; Fu, X.; Tian, Y.; Zhao, W.; Zhu, B.; Xu, J.; Wang, B.; Wang, L.; Yao, Q. Metabolic engineering of Arabidopsis for remediation of different polycyclic aromatic hydrocarbons using a hybrid bacterial dioxygenase complex (2014), Metab. Eng., 26, 100-110 .